1-octadecanoyl-2-(9Z,12Z)-octadecadienoyl-sn-glycerol + H2O = 1-octadecanoyl-sn-glycerol + (9Z,12Z)-octadecadienoate + H(+)
Rhea reaction RHEA:40927

Left side:
- 1-octadecanoyl-2-(9Z,12Z)-octadecadienoyl-sn-glycerol [1-stearoyl-2-linoleoyl-sn-glycerol]: CHEBI:77097; formula C39H72O5, charge 0; SMILES CCCCC/C=C\C/C=C\CCCCCCCC(=O)O[C@@H](CO)COC(=O)CCCCCCCCCCCCCCCCC
- H2O [water]: CHEBI:15377; formula H2O, charge 0; SMILES O
Right side:
- 1-octadecanoyl-sn-glycerol [1-stearoyl-sn-glycerol]: CHEBI:75550; formula C21H42O4, charge 0; SMILES CCCCCCCCCCCCCCCCCC(=O)OC[C@@H](O)CO
- (9Z,12Z)-octadecadienoate [linoleate]: CHEBI:30245; formula C18H31O2, charge -1; SMILES CCCCC/C=C\C/C=C\CCCCCCCC(=O)[O-]
- H(+) [hydron]: CHEBI:15378; formula H, charge 1; SMILES [H+]
Reaction SMILES (left to right): CCCCC/C=C\C/C=C\CCCCCCCC(=O)O[C@@H](CO)COC(=O)CCCCCCCCCCCCCCCCC.[H]O[H]>>CCCCCCCCCCCCCCCCCC(=O)OC[C@@H](O)CO.CCCCC/C=C\C/C=C\CCCCCCCC(=O)[O-].[H+]
Status: approved, chemically balanced.

Enzymes curated in Swiss-Prot (6 proteins, 6 organisms):
- Rattus norvegicus (Rat): Plb1, Phospholipase B1, membrane-associated (O54728; physiological direction left-to-right; experimental; PMID:9442064)
- Cavia porcellus (Guinea pig): PLB1, Phospholipase B1, membrane-associated (O70320; physiological direction left-to-right; by similarity)
- Homo sapiens (Human): PLB1, Phospholipase B1, membrane-associated (Q6P1J6; physiological direction left-to-right; by similarity)
- Monodelphis domestica (Gray short-tailed opossum): PLB1, Phospholipase B1, membrane-associated (Q06HQ7; physiological direction left-to-right; by similarity)
- Mus musculus (Mouse): Plb1, Phospholipase B1, membrane-associated (Q3TTY0; physiological direction left-to-right; by similarity)
- Oryctolagus cuniculus (Rabbit): PLB1, Phospholipase B1, membrane-associated (Q05017; physiological direction left-to-right; by similarity)

Literature: PMID:9442064
